Organism: Homo sapiens
Source: miRTarBase
Content: experimentally tested microRNA to target interactions; genes are those of the organism named

Weak evidence from HITS-CLIP, PMID 19536157 (3):
KIT AFF1 STON2

Weak evidence from HITS-CLIP, PMID 23313552 (4):
ATP13A4, NXN, SAMD8, WNT3

Weak evidence from HITS-CLIP, PMID 23824327 (7):
- EIF1AD (eukaryotic translation initiation factor 1A domain containing)
- LRIG2 (leucine rich repeats and immunoglobulin like domains 2)
- POLA2 (DNA polymerase alpha 2, accessory subunit)
- SIRPA (signal regulatory protein alpha)
- STX4 (syntaxin 4)
- ULBP3 (UL16 binding protein 3)
- ZYG11B (zyg-11 family member B, cell cycle regulator)

Weak evidence from PAR-CLIP, PMID 20371350 (1):
SOX4

Weak evidence from PAR-CLIP, PMID 21572407 (2):
- PURB (purine rich element binding protein B)
- TRPC3 (transient receptor potential cation channel subfamily C member 3)

Weak evidence from PAR-CLIP, PMID 22012620 (5):
ANP32E, ELK4, HIVEP2, MAML3, SLC25A42

Weak evidence from PAR-CLIP, PMID 22100165 (2):
SLC16A9, KDM5A

Weak evidence from PAR-CLIP, PMID 23446348 (4):
DNAJC8, GTF2A1, MTRNR2L6, ZNF644

Weak evidence from PAR-CLIP, PMID 23592263 (6):
PEG10, PLD5, PPP1CC, SACS, ZC3HAV1L, ZNFX1

Weak evidence from PAR-CLIP, PMID 24398324 (3):
- MTRNR2L8 (MT-RNR2 like 8 (pseudogene))
- MTRNR2L10 (MT-RNR2 like 10 (pseudogene))
- KIF5B (kinesin family member 5B)

Weak evidence from PAR-CLIP, PMID 26701625 (2):
- BCL2L1 (BCL2 like 1)
- POFUT4 (protein O-fucosyltransferase 4)

Weak evidence from PAR-CLIP, PMID 27292025 (8):
- PRAMEF11 (PRAME family member 11)
- PRAMEF26 (PRAME family member 26)
- PRAMEF9 (PRAME family member 9)
- TNFRSF10B (TNF receptor superfamily member 10b)
- CADPS2 (calcium dependent secretion activator 2)
- PRAMEF4 (PRAME family member 4)
- PRAMEF15 (PRAME family member 15)
- TMEM178B (transmembrane protein 178B)

microRNA: hsa-miR-5684
